One subsystem of iUMN146_1321, a genome-scale metabolic model of Escherichia coli UM146: 1 reaction.

1. Urocanase, EC 4.2.1.49
   H2O + Urocanate => 4-Imidazolone-5-propanoate  (cytosol) Closed in the default model.

Subsystem: Histidine metabolism